erythro-tetrahydrobiopterin biosynthesis I

Source: MetaCyc pathway diagram

Processes:
1. GTP + H2O => 7,8-dihydroneopterin 3'-triphosphate + H+ + formate
   catalysed by: MtrA; GTP cyclohydrolase I; GTP cyclohydrolase I (inhibited by GTP); GTP cyclohydrolase I (inhibited by Mg2+, Ca2+, Mn2+); FolE (needs or is activated by Zn2+, K+) (inhibited by ADP, guanosine tetraphosphate, GDP, (6R)-tetrahydrobiopterin, UTP, phosphate, dTTP, ATP, dGTP)
2. 7,8-dihydroneopterin 3'-triphosphate => triphosphate + H+ + (6R)-6-pyruvoyl-5,6,7,8-tetrahydropterin
   catalysed by: 6-pyruvoyl-tetrahydropterin synthase; 6-pyruvoyl tetrahydrobiopterin synthase (needs or is activated by Mg2+, Zn2+); 0628000
3. 2 H+ + 2 NADPH + (6R)-6-pyruvoyl-5,6,7,8-tetrahydropterin => 2 NADP+ + (6R)-L-erythro-5,6,7,8-tetrahydrobiopterin
   catalysed by: sepiapterin reductase

Identifier: PWY-5663
